Glycerophospholipid metabolism in Alcanivorax borkumensis (strain ATCC 700651 / DSM 11573 / NCIMB 13689 / SK2)

Class: Membrane lipid metabolism

Member: Glycerol-3-phosphate dehydrogenase [NAD(P)+], gene gpsA (ABO_1488), UniProt Q0VPG2, EC 1.1.1.94
  dihydroxyacetone phosphate + NADH + H(+) => sn-glycerol 3-phosphate + NAD(+) [RHEA:11092]
  dihydroxyacetone phosphate + NADPH + H(+) => sn-glycerol 3-phosphate + NADP(+) [RHEA:11096]
  Location: Cytoplasm
  Function: Catalyzes the reduction of the glycolytic intermediate dihydroxyacetone phosphate (DHAP) to sn-glycerol 3-phosphate (G3P), the key precursor for phospholipid synthesis.
  Evidence for the pathway: by sequence model
